# Notch-regulated ankyrin repeat-containing protein
KEGG ortholog K26480
Symbol: NRARP

Pathways
- Notch signaling pathway (map04330)

Genes in model organisms
- Homo sapiens (human): NRARP
- Mus musculus (house mouse): Nrarp
- Rattus norvegicus (rat): Nrarp
- Danio rerio (zebrafish): nrarpa, nrarpb

References
- Krebs LT et al. The Nrarp gene encodes an ankyrin-repeat protein that is transcriptionally regulated by the notch signaling pathway. Dev Biol 238:110-9 (2001) PMID:11783997
